Relations of Homo sapiens IVNS1ABP in Comparative Toxicogenomics Database, through Pathway Commons
Pathway Commons computed the links between genes from records about chemicals. Many just mean that two genes share a chemical or a treatment in the cited papers.

IVNS1ABP has its expression controlled by NOG [PMID 27188386]; TGFB1 [PMID 30165855].
IVNS1ABP is affected by (+)-catechin [PMID 24763279]; 17beta-estradiol [PMID 30165855]; 17beta-hydroxy-5alpha-androstan-3-one [PMID 29581250]; 2,3,7,8-tetrachlorodibenzodioxine [PMID 18796159, 20106945, 21215274, 21632981, 27136898]; Arsenic [PMID 25304211]; CGP 52608 [PMID 28238834]; Delta(9)-tetrahydrocannabinol [PMID 32103029]; FR900359 [PMID 37730182]; Lactic Acid [PMID 30851411]; Mercury [PMID 16823088]; Resveratrol [PMID 23557933]; Vincristine [PMID 23649840]; aflatoxin B1 [PMID 27153756]; all-trans-retinoic acid [PMID 15894607, 33167477]; aristolochic acid A [PMID 33212167]; atrazine [PMID 22378314]; benzo[a]pyrene [PMID 20064835, 20106945, 21632981, 27901495]; benzo[a]pyrene diol epoxide I [PMID 19150397]; bisphenol A [PMID 31601247]; cadmium atom [PMID 35301059]; caffeine [PMID 35688186]; carbamazepine [PMID 25979313]; cobalt dichloride [PMID 19320972]; coumarin [PMID 35688186]; coumestrol [PMID 19167446].
IVNS1ABP is affected by cyclosporin A [PMID 20106945, 27989131]; dorsomorphin [PMID 27188386]; doxorubicin [PMID 29803840]; formaldehyde [PMID 23649840]; fulvestrant [PMID 31601247]; hydrogen peroxide [PMID 20044591]; ivermectin [PMID 32959892]; methyl methanesulfonate [PMID 23649840]; methylmercury chloride [PMID 23179753]; nickel sulfate [PMID 22714537]; pentanal [PMID 26079696]; progesterone [PMID 21795739]; quercetin [PMID 21632981]; sunitinib [PMID 31533062]; trichostatin A [PMID 26272509, 27188386]; urethane [PMID 28818685]; valproic acid [PMID 19101580, 23179753, 25192806, 25979313, 28001369]; zoledronic acid [PMID 24714768].
IVNS1ABP is in a complex with RORA.